Reaction: GDP-alpha-D-mannose:alpha-D-Man-(1->2)-alpha-D-Man-(1->2)-[alpha-D-Man-(1->3)-alpha-D-Man-(1->3)-alpha-D-Man-(1->2)-alpha-D-Man-(1->2)]n-alpha-D-Man-(1->3)-alpha-D-Man-(1->3)-alpha-D-Man-(1->3)-alpha-D-GlcNAc-diphospho-ditrans,octacis-undecaprenol 3-alpha-mannosyltransferase (configuration-retaining)
KEGG reaction R12526

[Equation]
2 GDP-mannose + alpha-D-Man-(1->2)-alpha-D-Man-(1->2)-[alpha-D-Man-(1->3)-alpha-D-Man-(1->3)-alpha-D-Man-(1->2)-alpha-D-Man-(1->2)]n-alpha-D-Man-(1->3)-alpha-D-Man-(1->3)-alpha-D-Man-(1->3)-alpha-D-GlcNAc-diphospho-ditrans,octacis-undecaprenol <=> 2 GDP + [alpha-D-Man-(1->3)-alpha-D-Man-(1->3)-alpha-D-Man-(1->2)-alpha-D-Man-(1->2)]n-alpha-D-Man-(1->3)-alpha-D-Man-(1->3)-alpha-D-Man-(1->3)-alpha-D-GlcNAc-diphospho-ditrans,octacis-undecaprenol

[Compounds]
  GDP (C00035, C10H15N5O11P2)
  GDP-mannose (C00096, C16H25N5O16P2)
  alpha-D-Man-(1->2)-alpha-D-Man-(1->2)-[alpha-D-Man-(1->3)-alpha-D-Man-(1->3)-alpha-D-Man-(1->2)-alpha-D-Man-(1->2)]n-alpha-D-Man-(1->3)-alpha-D-Man-(1->3)-alpha-D-Man-(1->3)-alpha-D-GlcNAc-diphospho-ditrans,octacis-undecaprenol (C20761, C93H155NO37P2(C24H40O20)n)
  [alpha-D-Man-(1->3)-alpha-D-Man-(1->3)-alpha-D-Man-(1->2)-alpha-D-Man-(1->2)]n-alpha-D-Man-(1->3)-alpha-D-Man-(1->3)-alpha-D-Man-(1->3)-alpha-D-GlcNAc-diphospho-ditrans,octacis-undecaprenol (C22229, C81H134NO26P2(C24H41O21)n)

[Enzymes]
  polymannosyl GlcNAc-diphospho-ditrans,octacis-undecaprenol 2,3-alpha-mannosylpolymerase (EC 2.4.1.371)
